Shikonin suppresses proliferation and induces apoptosis in endometrioid endometrial cancer cells via modulating miR-106b/PTEN/AKT/mTOR signaling pathway
Shikonin suppresses proliferation and induces apoptosis in endometrioid endometrial cancer cells via modulating miR-106b/PTEN/AKT/mTOR signaling pathway. Caimei Huang, et al. Biosci Rep. 2018 Apr 27;38(2):BSR20171546. PMC5897745, F8

The schematic diagram illustrates that shikonin treatment induces the down-regulation of miR-106b in EEC cells, and then results in the up-regualtion of PTEN. Subsequently, up-regualtion of PTEN can antagonize PI3K signal transduction by dephosphorylating the PI3K phosphorylation products (PI3,4,P2 and PI3,4,5,P3), leading to the down-regulation of AKT/mTOR, and regulate cell survival and apoptosis.
